# S-inosyl-L-homocysteine hydrolase
KEGG ortholog K01566
EC: 3.13.1.9

Reactions catalysed:
  S-Inosyl-L-homocysteine + H2O <=> Inosine + L-Homocysteine (R12588)

Pathways:
  Cysteine and methionine metabolism (map00270)
  Metabolic pathways (map01100)

Functional classification:
  Enzymes > 3. Hydrolases > 3.13  Acting on carbon-sulfur bonds > 3.13.1  Acting on carbon-sulfur bonds > 3.13.1.9  S-inosyl-L-homocysteine hydrolase

Cross-references:
  COG: COG0499

References:
  Miller D et al. S-Inosyl-L-Homocysteine Hydrolase, a Novel Enzyme Involved in S-Adenosyl-L-Methionine Recycling. J Bacteriol 197:2284-91 (2015) PMID:25917907
